Reaction: Pyruvate + ATP <-> Phosphoenolpyruvate + ADP (SABIO-RK) (part 7 of 10)

Saccharomyces cerevisiae: pyruvate kinase (EC 2.7.1.40), CDC19 (P00549). Source: Determinants of allosteric activation of yeast pyruvate kinase and identification of novel effectors using computational screening (PMID 11112519).
  ADP + Phosphoenolpyruvate => Pyruvate + ATP; rate law Hill Cooperativity; recombinant; pH 6.2, 26 °C; concentration(Phosphoenolpyruvate) 0 to 0.003 M, S_half(Phosphoenolpyruvate) 0.00115 ± 7e-06 M, Hill coefficient(Phosphoenolpyruvate) 3.7 ± 0.06, concentration(ADP) 0.005 M, concentration(unknown compound) 5e-06 to 2e-05 mg/ml
  ADP + Phosphoenolpyruvate => Pyruvate + ATP; concentration(Enzyme) 5e-06 to 2e-05 mg/ml, concentration(ADP) 0.005 M, Hill coefficient(Phosphoenolpyruvate) 2.7 ± 0.2, S_half(Phosphoenolpyruvate) 0.00096 ± 8e-05 M, concentration(Phosphoenolpyruvate) 0 to 0.003 M
  Phosphoenolpyruvate + ADP => Pyruvate + ATP; activated by Fructose 1,6-bisphosphate; rate law Michaelis-Menten; recombinant; pH 6.2, 26 °C; concentration(Fructose 1,6-bisphosphate) 0.001 M, concentration(ADP) 0.005 M, Kd(Fructose 1,6-bisphosphate) 1e-05 M, concentration(unknown compound) 5e-06 to 2e-05 mg/ml, concentration(Phosphoenolpyruvate) 0 to 0.003 M, Km(Phosphoenolpyruvate) 5e-05 ± 5e-07 M
  ADP + Phosphoenolpyruvate => ATP + Pyruvate; activated by Fructose 1,6-bisphosphate; concentration(Fructose 1,6-bisphosphate) 0.001 M, Hill coefficient(Phosphoenolpyruvate) 2.6 ± 0.04, concentration(Phosphoenolpyruvate) 0 to 0.003 M, S_half(Phosphoenolpyruvate) 0.00083 ± 6e-05 M, concentration(Enzyme) 5e-06 to 2e-05 mg/ml, concentration(ADP) 0.005 M
  Phosphoenolpyruvate + ADP => Pyruvate + ATP; activated by Fructose 1-phosphate; rate law Hill Cooperativity; recombinant; pH 6.2, 26 °C; concentration(Fructose 1-phosphate) 0.002 M, Kd(Fructose 1-phosphate) 0.00049 M, concentration(unknown compound) 5e-06 to 2e-05 mg/ml, concentration(Phosphoenolpyruvate) 0 to 0.003 M, Hill coefficient(Phosphoenolpyruvate) 2.1 ± 0.2, S_half(Phosphoenolpyruvate) 0.000271 ± 2.1e-05 M, concentration(ADP) 0.005 M
  ADP + Phosphoenolpyruvate => Pyruvate + ATP; activated by Fructose 6-phosphate; rate law Hill Cooperativity; recombinant; pH 6.2, 26 °C; Hill coefficient(Phosphoenolpyruvate) 3.2 ± 0.3, concentration(unknown compound) 5e-06 to 2e-05 mg/ml, concentration(ADP) 0.005 M, concentration(Phosphoenolpyruvate) 0 to 0.003 M, S_half(Phosphoenolpyruvate) 0.00041 ± 4e-05 M, concentration(Fructose 6-phosphate) 0.005 M, Kd(Fructose 6-phosphate) 0.0013 M
  Phosphoenolpyruvate + ADP => Pyruvate + ATP; activated by Fructose 1-phosphate; concentration(Phosphoenolpyruvate) 0 to 0.003 M, concentration(Enzyme) 5e-06 to 2e-05 mg/ml, S_half(Phosphoenolpyruvate) 0.000834 ± 1.6e-05 M, concentration(Fructose 1-phosphate) 0.002 M, Hill coefficient(Phosphoenolpyruvate) 2.8 ± 0.1, concentration(ADP) 0.005 M
  ADP + Phosphoenolpyruvate => ATP + Pyruvate; activated by Fructose 6-phosphate; S_half(Phosphoenolpyruvate) 0.00096 ± 8e-05 M, concentration(ADP) 0.005 M, concentration(Enzyme) 5e-06 to 2e-05 mg/ml, Hill coefficient(Phosphoenolpyruvate) 2.7 ± 0.2, concentration(Fructose 6-phosphate) 0.005 M, concentration(Phosphoenolpyruvate) 0 to 0.003 M
  Phosphoenolpyruvate + ADP => ATP + Pyruvate; activated by Ribulose 1,5-bisphosphate; rate law Hill Cooperativity; recombinant; pH 6.2, 26 °C; concentration(Ribulose 1,5-bisphosphate) 0.003 M, concentration(ADP) 0.005 M, concentration(unknown compound) 5e-06 to 2e-05 mg/ml, concentration(Phosphoenolpyruvate) 0 to 0.003 M, S_half(Phosphoenolpyruvate) 0.00045 ± 1e-05 M, Hill coefficient(Phosphoenolpyruvate) 1.6 ± 0.12, Kd(Ribulose 1,5-bisphosphate) 0.00057 ± 4e-06 M
  ADP + Phosphoenolpyruvate => ATP + Pyruvate; activated by 2-(2-Cyanoethenyl)-3-(1-pyrrolyl)-4,6-dimethylthieno[2,3-b]pyridine; rate law Hill Cooperativity; recombinant; pH 6.2, 26 °C; concentration(unknown compound) 5e-06 to 2e-05 mg/ml, concentration(2-(2-Cyanoethenyl)-3-(1-pyrrolyl)-4,6-dimethylthieno[2,3-b]pyridine) 0.0001 M, concentration(Phosphoenolpyruvate) 0 to 0.003 M, Hill coefficient(Phosphoenolpyruvate) 2.7 ± 0.5, S_half(Phosphoenolpyruvate) 0.00082 ± 3.7e-05 M, concentration(ADP) 0.005 M, Kd(2-(2-Cyanoethenyl)-3-(1-pyrrolyl)-4,6-dimethylthieno[2,3-b]pyridine) 7.6e-06 ± 4e-06 M
  Phosphoenolpyruvate + ADP => Pyruvate + ATP; activated by 2-Hydroxy-5-(pyrimidine-4-yl)-6-[4-(trifluoromethyl)phenyl]-3-pyridinecarbonitrile; rate law Hill Cooperativity; recombinant; pH 6.2, 26 °C; concentration(unknown compound) 5e-06 to 2e-05 mg/ml, concentration(ADP) 0.005 M, S_half(Phosphoenolpyruvate) 0.00062 ± 1.2e-05 M, Kd(2-Hydroxy-5-(pyrimidine-4-yl)-6-[4-(trifluoromethyl)phenyl]-3-pyridinecarbonitrile) 7.7e-05 ± 2e-06 M, Hill coefficient(Phosphoenolpyruvate) 1.3 ± 0.16, concentration(Phosphoenolpyruvate) 0 to 0.003 M, concentration(2-Hydroxy-5-(pyrimidine-4-yl)-6-[4-(trifluoromethyl)phenyl]-3-pyridinecarbonitrile) 0.0004 M
  Phosphoenolpyruvate + ADP => ATP + Pyruvate; activated by 2-Hydroxy-5-(pyrimidine-4-yl)-6-[4-(trifluoromethyl)phenyl]-3-pyridinecarbonitrile; concentration(Enzyme) 5e-06 to 2e-05 mg/ml, concentration(ADP) 0.005 M, concentration(Phosphoenolpyruvate) 0 to 0.003 M, concentration(2-Hydroxy-5-(pyrimidine-4-yl)-6-[4-(trifluoromethyl)phenyl]-3-pyridinecarbonitrile) 0.00065 M
  Phosphoenolpyruvate + ADP => ATP + Pyruvate; activated by Ribulose 1,5-bisphosphate; concentration(Enzyme) 5e-06 to 2e-05 mg/ml, concentration(ADP) 0.005 M, concentration(Ribulose 1,5-bisphosphate) 0.003 M, concentration(Phosphoenolpyruvate) 0 to 0.003 M, Kd(Ribulose 1,5-bisphosphate) 0.01 M
Saccharomyces cerevisiae: pyruvate kinase (EC 2.7.1.40), CDC19 (P00549). Source: Kinetic and allosteric consequences of mutations in the subunit and domain interfaces and the allosteric site of yeast pyruvate kinase (PMID 11747307).
  Phosphoenolpyruvate + ADP => Pyruvate + ATP; cofactor K+, Mg2+; rate law Hill Cooperativity; pH 6.2, 25 °C; concentration(ADP) 0.0082 M, Vmax 0.005017 ± 6.667e-05 mol s^-1 g^-1, concentration(Mg2+) 0.028 M, concentration(Phosphoenolpyruvate) 0 to 0.012 M, concentration(K+) 0.335 M, S_half(Phosphoenolpyruvate) 0.0025 ± 0.0005 M, Hill coefficient(Phosphoenolpyruvate) 2.7 ± 0.1
  Phosphoenolpyruvate + ADP => Pyruvate + ATP; activated by Fructose 1,6-bisphosphate; cofactor Mg2+, K+; rate law Hill Cooperativity; pH 6.2, 25 °C; concentration(ADP) 0.0082 M, concentration(Mg2+) 0.028 M, S_half(Phosphoenolpyruvate) 0.00023 ± 1e-05 M, concentration(Fructose 1,6-bisphosphate) 0.0024 M, Hill coefficient(Phosphoenolpyruvate) 1.1 ± 0.1, Vmax 0.005883 ± 6.667e-05 mol s^-1 g^-1, concentration(Phosphoenolpyruvate) 0 to 0.012 M, concentration(K+) 0.335 M
  Phosphoenolpyruvate + ADP => ATP + Pyruvate; activated by Fructose 1,6-bisphosphate; cofactor K+, Mg2+; rate law Hill Cooperativity; pH 6.2, 25 °C; concentration(Phosphoenolpyruvate) 0.0019 M, concentration(Mg2+) 0.028 M, Hill coefficient(Fructose 1,6-bisphosphate) 1 ± 0.3, concentration(Fructose 1,6-bisphosphate) 0 to 0.004 M, Vmax 0.005883 ± 6.667e-05 mol s^-1 g^-1, concentration(ADP) 0.0082 M, concentration(K+) 0.335 M, S_half(Fructose 1,6-bisphosphate) 5e-05 ± 1e-05 M
  Phosphoenolpyruvate + ADP => ATP + Pyruvate; cofactor Mg2+, K+; concentration(Phosphoenolpyruvate) 0 to 0.012 M, concentration(K+) 0.335 M, Hill coefficient(Phosphoenolpyruvate) 2.4 ± 0.1, S_half(Phosphoenolpyruvate) 0.0035 ± 0.0001 M, concentration(ADP) 0.0082 M, concentration(Mg2+) 0.028 M, Vmax 0.004267 ± 8.333e-05 mol s^-1 g^-1
  ADP + Phosphoenolpyruvate => ATP + Pyruvate; activated by Fructose 1,6-bisphosphate; cofactor Mg2+, K+; concentration(Fructose 1,6-bisphosphate) 0.0024 M, Hill coefficient(Phosphoenolpyruvate) 0.86 ± 0.04, concentration(ADP) 0.0082 M, concentration(Mg2+) 0.028 M, S_half(Phosphoenolpyruvate) 0.00028 ± 1e-05 M, Vmax 0.004867 ± 5e-05 mol s^-1 g^-1, concentration(Phosphoenolpyruvate) 0 to 0.012 M, concentration(K+) 0.335 M
  ADP + Phosphoenolpyruvate => ATP + Pyruvate; activated by Fructose 1,6-bisphosphate; cofactor K+, Mg2+; Hill coefficient(Fructose 1,6-bisphosphate) 1.1 ± 0.1, concentration(K+) 0.335 M, concentration(Mg2+) 0.028 M, concentration(Fructose 1,6-bisphosphate) 0 to 0.004 M, S_half(Fructose 1,6-bisphosphate) 4.8e-05 ± 6e-06 M, concentration(Phosphoenolpyruvate) 0.0019 M, concentration(ADP) 0.0082 M, Vmax 0.004867 ± 5e-05 mol s^-1 g^-1
  Phosphoenolpyruvate + ADP => ATP + Pyruvate; cofactor K+, Mg2+; concentration(K+) 0.335 M, concentration(Phosphoenolpyruvate) 0 to 0.012 M, concentration(Mg2+) 0.028 M, Vmax 0.00655 ± 0.0002 mol s^-1 g^-1, Hill coefficient(Phosphoenolpyruvate) 2.1 ± 0.2, S_half(Phosphoenolpyruvate) 0.0016 ± 0.0001 M, concentration(ADP) 0.0082 M
  Phosphoenolpyruvate + ADP => Pyruvate + ATP; activated by Fructose 1,6-bisphosphate; cofactor K+, Mg2+; concentration(Fructose 1,6-bisphosphate) 0.0024 M, Hill coefficient(Phosphoenolpyruvate) 0.75 ± 0.04, Vmax 0.00665 ± 0.00015 mol s^-1 g^-1, concentration(ADP) 0.0082 M, concentration(Phosphoenolpyruvate) 0 to 0.012 M, concentration(Mg2+) 0.028 M, concentration(K+) 0.335 M, S_half(Phosphoenolpyruvate) 0.00033 ± 3e-05 M
  ADP + Phosphoenolpyruvate => Pyruvate + ATP; activated by Fructose 1,6-bisphosphate; cofactor Mg2+, K+; Hill coefficient(Fructose 1,6-bisphosphate) 1.5 ± 0.1, concentration(Mg2+) 0.028 M, concentration(Fructose 1,6-bisphosphate) 0 to 0.004 M, S_half(Fructose 1,6-bisphosphate) 0.00016 ± 2e-05 M, concentration(ADP) 0.0082 M, concentration(K+) 0.335 M, concentration(Phosphoenolpyruvate) 0.00046 M, Vmax 0.00665 ± 0.00015 mol s^-1 g^-1
  Phosphoenolpyruvate + ADP => ATP + Pyruvate; cofactor K+, Mg2+; S_half(Phosphoenolpyruvate) 0.0036 ± 0.0002 M, concentration(ADP) 0.0082 M, Vmax 0.002333 ± 8.333e-05 mol s^-1 g^-1, concentration(Mg2+) 0.028 M, concentration(Phosphoenolpyruvate) 0 to 0.012 M, Hill coefficient(Phosphoenolpyruvate) 2.6 ± 0.2, concentration(K+) 0.335 M
  Phosphoenolpyruvate + ADP => Pyruvate + ATP; activated by Fructose 1,6-bisphosphate; cofactor Mg2+, K+; concentration(Mg2+) 0.028 M, concentration(K+) 0.335 M, S_half(Phosphoenolpyruvate) 0.00025 ± 8e-05 M, Hill coefficient(Phosphoenolpyruvate) 0.97 ± 0.07, concentration(Fructose 1,6-bisphosphate) 0.0024 M, concentration(ADP) 0.0082 M, Vmax 0.002867 ± 5e-05 mol s^-1 g^-1, concentration(Phosphoenolpyruvate) 0 to 0.012 M
  Phosphoenolpyruvate + ADP => Pyruvate + ATP; activated by Fructose 1,6-bisphosphate; cofactor Mg2+, K+; concentration(Mg2+) 0.028 M, concentration(Fructose 1,6-bisphosphate) 0 to 0.004 M, Vmax 0.002867 ± 5e-05 mol s^-1 g^-1, Hill coefficient(Fructose 1,6-bisphosphate) 1.8 ± 0.2, concentration(ADP) 0.0082 M, concentration(K+) 0.335 M, S_half(Fructose 1,6-bisphosphate) 9e-05 ± 8e-06 M, concentration(Phosphoenolpyruvate) 0.0014 M
  ADP + Phosphoenolpyruvate => ATP + Pyruvate; activated by Fructose 1,6-bisphosphate; cofactor K+, Mg2+; concentration(Phosphoenolpyruvate) 0 to 0.012 M, concentration(Mg2+) 0.028 M, concentration(Fructose 1,6-bisphosphate) 0.0024 M, concentration(ADP) 0.0082 M, Hill coefficient(Phosphoenolpyruvate) 2.2 ± 0.03, Vmax 0.0021 ± 8.333e-05 mol s^-1 g^-1, S_half(Phosphoenolpyruvate) 0.0025 ± 2e-05 M, concentration(K+) 0.335 M
  Phosphoenolpyruvate + ADP => ATP + Pyruvate; activated by Fructose 1,6-bisphosphate; cofactor K+, Mg2+; concentration(Phosphoenolpyruvate) 0.021 M, S_half(Fructose 1,6-bisphosphate) 0.0012 ± 0.0001 M, concentration(ADP) 0.0082 M, concentration(K+) 0.335 M, Vmax 0.0021 ± 8.333e-05 mol s^-1 g^-1, concentration(Fructose 1,6-bisphosphate) 0 to 0.004 M, concentration(Mg2+) 0.028 M, Hill coefficient(Fructose 1,6-bisphosphate) 2 ± 0.2
  Phosphoenolpyruvate + ADP => Pyruvate + ATP; cofactor Mg2+, K+; concentration(K+) 0.335 M, Hill coefficient(Phosphoenolpyruvate) 1.3 ± 0.1, concentration(Phosphoenolpyruvate) 0 to 0.012 M, concentration(ADP) 0.0082 M, concentration(Mg2+) 0.028 M, S_half(Phosphoenolpyruvate) 0.0003 ± 1e-05 M, Vmax 0.005 ± 3.333e-05 mol s^-1 g^-1
  ADP + Phosphoenolpyruvate => Pyruvate + ATP; activated by Fructose 1,6-bisphosphate; cofactor Mg2+, K+; Vmax 0.004633 ± 5e-05 mol s^-1 g^-1, concentration(Mg2+) 0.028 M, Hill coefficient(Phosphoenolpyruvate) 0.94 ± 0.04, concentration(Fructose 1,6-bisphosphate) 0.0024 M, concentration(Phosphoenolpyruvate) 0 to 0.012 M, concentration(ADP) 0.0082 M, concentration(K+) 0.335 M, S_half(Phosphoenolpyruvate) 0.00021 ± 1e-05 M
  Phosphoenolpyruvate + ADP => ATP + Pyruvate; cofactor K+, Mg2+; Vmax 0.005467 ± 0.0002167 mol s^-1 g^-1, concentration(ADP) 0.0082 M, Hill coefficient(Phosphoenolpyruvate) 1.6 ± 0.2, concentration(Phosphoenolpyruvate) 0 to 0.012 M, concentration(Mg2+) 0.028 M, S_half(Phosphoenolpyruvate) 0.0019 ± 0.0002 M, concentration(K+) 0.335 M
  Phosphoenolpyruvate + ADP => Pyruvate + ATP; activated by Fructose 1,6-bisphosphate; cofactor K+, Mg2+; Vmax 0.0052 ± 0.0001667 mol s^-1 g^-1, concentration(Phosphoenolpyruvate) 0 to 0.012 M, concentration(Mg2+) 0.028 M, S_half(Phosphoenolpyruvate) 0.0015 ± 0.0001 M, concentration(ADP) 0.0082 M, Hill coefficient(Phosphoenolpyruvate) 2.1 ± 0.3, concentration(K+) 0.335 M, concentration(Fructose 1,6-bisphosphate) 0.0024 M
  ADP + Phosphoenolpyruvate => Pyruvate + ATP; cofactor K+, Mg2+; concentration(K+) 0.335 M, concentration(Mg2+) 0.028 M, concentration(ADP) 0.0082 M, concentration(Phosphoenolpyruvate) 0 to 0.012 M, Hill coefficient(Phosphoenolpyruvate) 2.5 ± 0.1, S_half(Phosphoenolpyruvate) 0.0027 ± 0.0001 M, Vmax 0.005083 ± 8.333e-05 mol s^-1 g^-1
  Phosphoenolpyruvate + ADP => Pyruvate + ATP; activated by Fructose 1,6-bisphosphate; cofactor Mg2+, K+; Hill coefficient(Phosphoenolpyruvate) 1 ± 0.1, concentration(Phosphoenolpyruvate) 0 to 0.012 M, S_half(Phosphoenolpyruvate) 0.00028 ± 2e-05 M, concentration(Fructose 1,6-bisphosphate) 0.0024 M, concentration(ADP) 0.0082 M, concentration(Mg2+) 0.028 M, Vmax 0.005183 ± 8.333e-05 mol s^-1 g^-1, concentration(K+) 0.335 M
  Phosphoenolpyruvate + ADP => Pyruvate + ATP; activated by Fructose 1,6-bisphosphate; cofactor Mg2+, K+; concentration(K+) 0.335 M, Vmax 0.005183 ± 8.333e-05 mol s^-1 g^-1, concentration(ADP) 0.0082 M, concentration(Mg2+) 0.028 M, S_half(Fructose 1,6-bisphosphate) 9.3e-05 ± 5e-06 M, concentration(Fructose 1,6-bisphosphate) 0 to 0.004 M, Hill coefficient(Fructose 1,6-bisphosphate) 1.3 ± 0.1
  Phosphoenolpyruvate + ADP => Pyruvate + ATP; cofactor K+, Mg2+; concentration(Mg2+) 0.028 M, concentration(Phosphoenolpyruvate) 0 to 0.012 M, Vmax 0.005567 ± 0.0001 mol s^-1 g^-1, Hill coefficient(Phosphoenolpyruvate) 2 ± 0.1, concentration(ADP) 0.0082 M, S_half(Phosphoenolpyruvate) 0.0022 ± 0.0001 M, concentration(K+) 0.335 M
  ADP + Phosphoenolpyruvate => Pyruvate + ATP; activated by Fructose 1,6-bisphosphate; cofactor Mg2+, K+; concentration(Fructose 1,6-bisphosphate) 0.0024 M, S_half(Phosphoenolpyruvate) 0.00027 ± 3e-05 M, concentration(Phosphoenolpyruvate) 0 to 0.012 M, Hill coefficient(Phosphoenolpyruvate) 0.87 ± 0.08, concentration(Mg2+) 0.028 M, concentration(ADP) 0.0082 M, Vmax 0.00555 ± 0.0001333 mol s^-1 g^-1, concentration(K+) 0.335 M
  ADP + Phosphoenolpyruvate => ATP + Pyruvate; activated by Fructose 1,6-bisphosphate; cofactor K+, Mg2+; S_half(Fructose 1,6-bisphosphate) 4.9e-05 ± 4e-06 M, Hill coefficient(Fructose 1,6-bisphosphate) 1.1 ± 0.1, concentration(Fructose 1,6-bisphosphate) 0 to 0.004 M, concentration(K+) 0.335 M, concentration(Phosphoenolpyruvate) 0.0014 M, concentration(Mg2+) 0.028 M, Vmax 0.00555 ± 0.0001333 mol s^-1 g^-1, concentration(ADP) 0.0082 M
  Phosphoenolpyruvate + ADP => Pyruvate + ATP; cofactor K+, Mg2+; concentration(Mg2+) 0.028 M, S_half(Phosphoenolpyruvate) 0.0041 ± 0.0001 M, Vmax 0.0028 ± 6.667e-05 mol s^-1 g^-1, concentration(ADP) 0.0082 M, Hill coefficient(Phosphoenolpyruvate) 2.4 ± 0.2, concentration(K+) 0.335 M, concentration(Phosphoenolpyruvate) 0 to 0.012 M
  Phosphoenolpyruvate + ADP => Pyruvate + ATP; activated by Fructose 1,6-bisphosphate; cofactor K+, Mg2+; concentration(Mg2+) 0.028 M, concentration(K+) 0.335 M, concentration(Fructose 1,6-bisphosphate) 0.0024 M, concentration(Phosphoenolpyruvate) 0 to 0.012 M, concentration(ADP) 0.0082 M, Hill coefficient(Phosphoenolpyruvate) 1.2 ± 0.1, Vmax 0.003083 ± 3.333e-05 mol s^-1 g^-1, S_half(Phosphoenolpyruvate) 0.00029 ± 2e-05 M
  Phosphoenolpyruvate + ADP => Pyruvate + ATP; activated by Fructose 1,6-bisphosphate; cofactor Mg2+, K+; Hill coefficient(Fructose 1,6-bisphosphate) 1.6 ± 0.2, concentration(ADP) 0.0082 M, Vmax 0.003083 ± 3.333e-05 mol s^-1 g^-1, concentration(K+) 0.335 M, concentration(Phosphoenolpyruvate) 0.0016 M, concentration(Mg2+) 0.028 M, concentration(Fructose 1,6-bisphosphate) 0 to 0.004 M, S_half(Fructose 1,6-bisphosphate) 0.00015 ± 1e-05 M
  Phosphoenolpyruvate + ADP => Pyruvate + ATP; cofactor K+, Mg2+; S_half(Phosphoenolpyruvate) 0.003 ± 0.0001 M, concentration(Mg2+) 0.028 M, concentration(K+) 0.335 M, Vmax 0.00195 ± 5e-05 mol s^-1 g^-1, concentration(ADP) 0.0082 M, Hill coefficient(Phosphoenolpyruvate) 2.3 ± 0.2, concentration(Phosphoenolpyruvate) 0 to 0.012 M
  Phosphoenolpyruvate + ADP => ATP + Pyruvate; activated by Fructose 1,6-bisphosphate; cofactor K+, Mg2+; Hill coefficient(Phosphoenolpyruvate) 0.83 ± 0.1, concentration(Fructose 1,6-bisphosphate) 0.0024 M, concentration(Mg2+) 0.028 M, concentration(K+) 0.335 M, concentration(Phosphoenolpyruvate) 0 to 0.012 M, S_half(Phosphoenolpyruvate) 0.00021 ± 3e-05 M, Vmax 0.002033 ± 6.667e-05 mol s^-1 g^-1, concentration(ADP) 0.0082 M
  Phosphoenolpyruvate + ADP => Pyruvate + ATP; activated by Fructose 1,6-bisphosphate; cofactor K+, Mg2+; concentration(ADP) 0.0082 M, concentration(Fructose 1,6-bisphosphate) 0 to 0.004 M, concentration(K+) 0.335 M, Hill coefficient(Fructose 1,6-bisphosphate) 1.4 ± 0.2, concentration(Mg2+) 0.028 M, S_half(Fructose 1,6-bisphosphate) 6.4e-05 ± 6e-06 M, concentration(Phosphoenolpyruvate) 0.0014 M, Vmax 0.002033 ± 6.667e-05 mol s^-1 g^-1
  Phosphoenolpyruvate + ADP => ATP + Pyruvate; cofactor Mg2+, K+; concentration(Phosphoenolpyruvate) 0 to 0.012 M, Hill coefficient(Phosphoenolpyruvate) 2.1 ± 0.2, concentration(K+) 0.335 M, Vmax 0.00365 ± 8.333e-05 mol s^-1 g^-1, concentration(Mg2+) 0.028 M, S_half(Phosphoenolpyruvate) 0.0013 ± 0.0001 M, concentration(ADP) 0.0082 M
  ADP + Phosphoenolpyruvate => ATP + Pyruvate; activated by Fructose 1,6-bisphosphate; cofactor Mg2+, K+; concentration(Mg2+) 0.028 M, concentration(K+) 0.335 M, concentration(ADP) 0.0082 M, concentration(Fructose 1,6-bisphosphate) 0.0024 M, Hill coefficient(Phosphoenolpyruvate) 1 ± 0.1, concentration(Phosphoenolpyruvate) 0 to 0.012 M, S_half(Phosphoenolpyruvate) 0.00022 ± 1e-05 M, Vmax 0.003717 ± 5e-05 mol s^-1 g^-1
  Phosphoenolpyruvate + ADP => Pyruvate + ATP; activated by Fructose 1,6-bisphosphate; cofactor K+, Mg2+; Hill coefficient(Fructose 1,6-bisphosphate) 1.8 ± 0.3, S_half(Fructose 1,6-bisphosphate) 7.6e-05 ± 9e-06 M, concentration(Phosphoenolpyruvate) 0.00046 M, concentration(ADP) 0.0082 M, Vmax 0.003717 ± 5e-05 mol s^-1 g^-1, concentration(Fructose 1,6-bisphosphate) 0 to 0.004 M, concentration(Mg2+) 0.028 M, concentration(K+) 0.335 M
  Phosphoenolpyruvate + ADP => ATP + Pyruvate; cofactor Mg2+, K+; Vmax 0.0072 ± 0.0001333 mol s^-1 g^-1, S_half(Phosphoenolpyruvate) 0.0025 ± 0.0001 M, concentration(ADP) 0.0082 M, concentration(Mg2+) 0.028 M, concentration(K+) 0.335 M, Hill coefficient(Phosphoenolpyruvate) 2.7 ± 0.2, concentration(Phosphoenolpyruvate) 0 to 0.012 M
  Phosphoenolpyruvate + ADP => Pyruvate + ATP; activated by Fructose 1,6-bisphosphate; cofactor K+, Mg2+; concentration(ADP) 0.0082 M, concentration(Fructose 1,6-bisphosphate) 0.0024 M, S_half(Phosphoenolpyruvate) 0.00022 ± 1e-05 M, concentration(K+) 0.335 M, concentration(Mg2+) 0.028 M, Vmax 0.0074 ± 0.0001333 mol s^-1 g^-1, Hill coefficient(Phosphoenolpyruvate) 1 ± 0.1, concentration(Phosphoenolpyruvate) 0 to 0.012 M
  ADP + Phosphoenolpyruvate => Pyruvate + ATP; activated by Fructose 1,6-bisphosphate; cofactor K+, Mg2+; concentration(ADP) 0.0082 M, concentration(K+) 0.335 M, S_half(Fructose 1,6-bisphosphate) 9.3e-05 ± 5e-06 M, Hill coefficient(Fructose 1,6-bisphosphate) 1.3 ± 0.1, Vmax 0.0074 ± 0.0001333 mol s^-1 g^-1, concentration(Fructose 1,6-bisphosphate) 0 to 0.004 M, concentration(Mg2+) 0.028 M
  ADP + Phosphoenolpyruvate => ATP + Pyruvate; cofactor K+, Mg2+; concentration(Mg2+) 0.028 M, concentration(K+) 0.335 M, Hill coefficient(Phosphoenolpyruvate) 2.2 ± 0.2, S_half(Phosphoenolpyruvate) 0.002 ± 0.0001 M, concentration(ADP) 0.0082 M, concentration(Phosphoenolpyruvate) 0 to 0.012 M, Vmax 0.004917 ± 0.0001 mol s^-1 g^-1
  Phosphoenolpyruvate + ADP => Pyruvate + ATP; activated by Fructose 1,6-bisphosphate; cofactor K+, Mg2+; Hill coefficient(Phosphoenolpyruvate) 2.2 ± 0.2, Vmax 0.005 ± 0.0001 mol s^-1 g^-1, S_half(Phosphoenolpyruvate) 0.002 ± 1e-05 M, concentration(Phosphoenolpyruvate) 0 to 0.012 M, concentration(Mg2+) 0.028 M, concentration(Fructose 1,6-bisphosphate) 0.0024 M, concentration(ADP) 0.0082 M, concentration(K+) 0.335 M
  ADP + Phosphoenolpyruvate => Pyruvate + ATP; cofactor K+, Mg2+; rate law Hill Cooperativity; pH 6.2, 25 °C; S_half(Phosphoenolpyruvate) 0.0014 ± 0.0001 M, Hill coefficient(Phosphoenolpyruvate) 1.8 ± 0.1, concentration(Phosphoenolpyruvate) 0 to 0.012 M, Vmax 0.001883 ± 5e-05 mol s^-1 g^-1, concentration(K+) 0.113 M, concentration(Mg2+) 0.028 M, concentration(ADP) 0.0059 M
  ADP + Phosphoenolpyruvate => ATP + Pyruvate; activated by Fructose 1,6-bisphosphate; cofactor K+, Mg2+; rate law Hill Cooperativity; pH 6.2, 25 °C; S_half(Phosphoenolpyruvate) 0.00012 ± 1e-05 M, Hill coefficient(Phosphoenolpyruvate) 1 ± 0.1, concentration(Fructose 1,6-bisphosphate) 0.0024 M, concentration(K+) 0.113 M, Vmax 0.002033 ± 3.333e-05 mol s^-1 g^-1, concentration(Mg2+) 0.028 M, concentration(Phosphoenolpyruvate) 0 to 0.012 M, concentration(ADP) 0.0059 M
  Phosphoenolpyruvate + ADP => Pyruvate + ATP; activated by Fructose 1,6-bisphosphate; cofactor K+, Mg2+; rate law Hill Cooperativity; pH 6.2, 25 °C; Hill coefficient(Fructose 1,6-bisphosphate) 1.5 ± 0.1, concentration(Mg2+) 0.028 M, concentration(Phosphoenolpyruvate) 0.00067 M, S_half(Fructose 1,6-bisphosphate) 3.9e-05 ± 2e-06 M, Vmax 0.002033 ± 3.333e-05 mol s^-1 g^-1, concentration(ADP) 0.0059 M, concentration(K+) 0.113 M, concentration(Fructose 1,6-bisphosphate) 0 to 0.004 M
  ADP + Phosphoenolpyruvate => ATP + Pyruvate; cofactor K+, Mg2+; S_half(Phosphoenolpyruvate) 0.0049 ± 0.0001 M, concentration(ADP) 0.0059 M, concentration(Mg2+) 0.028 M, concentration(Phosphoenolpyruvate) 0 to 0.012 M, Hill coefficient(Phosphoenolpyruvate) 2.5 ± 0.1, concentration(K+) 0.113 M
  Phosphoenolpyruvate + ADP => Pyruvate + ATP; activated by Fructose 1,6-bisphosphate; cofactor K+, Mg2+; S_half(Phosphoenolpyruvate) 0.00013 ± 1e-05 M, concentration(Fructose 1,6-bisphosphate) 0.0024 M, concentration(ADP) 0.0059 M, concentration(Phosphoenolpyruvate) 0 to 0.012 M, concentration(K+) 0.113 M, Hill coefficient(Phosphoenolpyruvate) 0.97 ± 0.08, concentration(Mg2+) 0.028 M
  ADP + Phosphoenolpyruvate => ATP + Pyruvate; activated by Fructose 1,6-bisphosphate; cofactor K+, Mg2+; Hill coefficient(Fructose 1,6-bisphosphate) 0.97 ± 0.08, concentration(ADP) 0.0059 M, concentration(Mg2+) 0.028 M, S_half(Fructose 1,6-bisphosphate) 0.00014 ± 1e-05 M, concentration(K+) 0.113 M, concentration(Phosphoenolpyruvate) 0.0023 M, concentration(Fructose 1,6-bisphosphate) 0 to 0.004 M
  Phosphoenolpyruvate + ADP => Pyruvate + ATP; cofactor K+, Mg2+; Vmax 0.00065 ± 1e-05 mol s^-1 g^-1, concentration(Mg2+) 0.028 M, Hill coefficient(Phosphoenolpyruvate) 3.7 ± 0.1, concentration(ADP) 0.0059 M, S_half(Phosphoenolpyruvate) 0.0026 ± 0.0001 M, concentration(Phosphoenolpyruvate) 0 to 0.012 M, concentration(K+) 0.113 M
  Phosphoenolpyruvate + ADP => ATP + Pyruvate; activated by Fructose 1,6-bisphosphate; cofactor Mg2+, K+; Hill coefficient(Phosphoenolpyruvate) 1.3 ± 0.5, concentration(Fructose 1,6-bisphosphate) 0.0024 M, concentration(Phosphoenolpyruvate) 0 to 0.012 M, Vmax 0.0006333 ± 5e-05 mol s^-1 g^-1, concentration(Mg2+) 0.028 M, concentration(K+) 0.113 M, concentration(ADP) 0.0059 M, S_half(Phosphoenolpyruvate) 0.00012 ± 3e-05 M
  Phosphoenolpyruvate + ADP => ATP + Pyruvate; activated by Fructose 1,6-bisphosphate; cofactor K+, Mg2+; concentration(ADP) 0.0059 M, concentration(Mg2+) 0.028 M, Hill coefficient(Fructose 1,6-bisphosphate) 1.1 ± 0.1, concentration(Phosphoenolpyruvate) 0.0012 M, concentration(K+) 0.113 M, Vmax 0.0006333 ± 5e-05 mol s^-1 g^-1, S_half(Fructose 1,6-bisphosphate) 0.00013 ± 2e-05 M, concentration(Fructose 1,6-bisphosphate) 0 to 0.004 M
  ADP + Phosphoenolpyruvate => ATP + Pyruvate; cofactor Mg2+, K+; rate law Hill Cooperativity; pH 6.2, 25 °C; S_half(ADP) 0.00052 ± 4e-05 M, concentration(K+) 0.113 M, concentration(Mg2+) 0.028 M, Hill coefficient(ADP) 1.5 ± 0.1, concentration(Phosphoenolpyruvate) 0.012 M
  ADP + Phosphoenolpyruvate => ATP + Pyruvate; cofactor K+, Mg2+; Hill coefficient(ADP) 1.6 ± 0.2, concentration(Phosphoenolpyruvate) 0.012 M, concentration(K+) 0.113 M, S_half(ADP) 0.0016 ± 0.0001 M, concentration(Mg2+) 0.028 M
  Phosphoenolpyruvate + ADP => ATP + Pyruvate; cofactor K+, Mg2+; concentration(Phosphoenolpyruvate) 0.022 M, concentration(Mg2+) 0.028 M, Hill coefficient(ADP) 1.6 ± 0.1, S_half(ADP) 0.0016 ± 0.0001 M, concentration(K+) 0.113 M
  Phosphoenolpyruvate + ADP => Pyruvate + ATP; activated by Fructose 1,6-bisphosphate; cofactor K+, Mg2+; rate law Hill Cooperativity; pH 6.2, 25 °C; Hill coefficient(ADP) 1.6 ± 0.2, concentration(Phosphoenolpyruvate) 0.012 M, concentration(K+) 0.113 M, concentration(Fructose 1,6-bisphosphate) 0.0024 M, concentration(Mg2+) 0.028 M, S_half(ADP) 0.00039 ± 3e-05 M
  Phosphoenolpyruvate + ADP => ATP + Pyruvate; activated by Fructose 1,6-bisphosphate; cofactor K+, Mg2+; concentration(Phosphoenolpyruvate) 0.012 M, concentration(K+) 0.113 M, S_half(ADP) 0.00016 ± 2e-05 M, Hill coefficient(ADP) 0.89 ± 0.1, concentration(Mg2+) 0.028 M, concentration(Fructose 1,6-bisphosphate) 0.0024 M
  ADP + Phosphoenolpyruvate => Pyruvate + ATP; activated by Fructose 1,6-bisphosphate; cofactor K+, Mg2+; concentration(Mg2+) 0.028 M, concentration(Fructose 1,6-bisphosphate) 0.0024 M, concentration(K+) 0.113 M, S_half(ADP) 0.00022 ± 4e-05 M, concentration(Phosphoenolpyruvate) 0.022 M, Hill coefficient(ADP) 0.92 ± 0.15
  ADP + Phosphoenolpyruvate => Pyruvate + ATP; activated by Fructose 1,6-bisphosphate; cofactor K+, Mg2+; rate law Hill Cooperativity; pH 6.2, 25 °C; concentration(Mg2+) 0.028 M, concentration(K+) 0.335 M, S_half(ADP) 0.00053 ± 4e-05 M, concentration(Fructose 1,6-bisphosphate) 0.0024 M, Hill coefficient(ADP) 1.2 ± 0.1, Vmax 0.0055 ± 0.0001167 mol s^-1 g^-1, concentration(Phosphoenolpyruvate) 0.012 M
  ADP + Phosphoenolpyruvate => ATP + Pyruvate; activated by Fructose 1,6-bisphosphate; cofactor K+, Mg2+; concentration(K+) 0.335 M, Hill coefficient(ADP) 2.5 ± 0.3, concentration(Fructose 1,6-bisphosphate) 0.0024 M, S_half(ADP) 0.00094 ± 4e-05 M, Vmax 0.001917 ± 3.333e-05 mol s^-1 g^-1, concentration(Mg2+) 0.028 M, concentration(Phosphoenolpyruvate) 0.012 M
  Phosphoenolpyruvate + ADP => Pyruvate + ATP; activated by Fructose 1,6-bisphosphate; cofactor K+, Mg2+; concentration(K+) 0.335 M, concentration(Fructose 1,6-bisphosphate) 0 to 0.004 M, concentration(Mg2+) 0.095 M, concentration(ADP) 0.0082 M, concentration(Phosphoenolpyruvate) 0 M, Hill coefficient(Fructose 1,6-bisphosphate) 1.5 ± 0.1, S_half(Fructose 1,6-bisphosphate) 0.0139 ± 0.0012 M
  ADP + Phosphoenolpyruvate => Pyruvate + ATP; activated by Fructose 1,6-bisphosphate; cofactor Mg2+, K+; rate law Hill Cooperativity; pH 6.2, 25 °C; concentration(Fructose 1,6-bisphosphate) 0 to 0.004 M, concentration(Phosphoenolpyruvate) 0 M, concentration(K+) 0.335 M, concentration(Mg2+) 0.095 M, S_half(Fructose 1,6-bisphosphate) 0.00098 ± 3e-05 M, Hill coefficient(Fructose 1,6-bisphosphate) 2.9 ± 0.2, concentration(ADP) 0.0082 M
  ADP + Phosphoenolpyruvate => Pyruvate + ATP; activated by Fructose 1,6-bisphosphate; cofactor Mg2+, K+; rate law Hill Cooperativity; pH 6.2, 25 °C; concentration(Mg2+) 0.095 M, concentration(ADP) 0.0082 M, concentration(Phosphoenolpyruvate) 0.015 M, S_half(Fructose 1,6-bisphosphate) 0.00014 ± 1e-05 M, concentration(Fructose 1,6-bisphosphate) 0 to 0.004 M, concentration(K+) 0.335 M, Hill coefficient(Fructose 1,6-bisphosphate) 1.4 ± 0.1
  Phosphoenolpyruvate + ADP => ATP + Pyruvate; activated by Fructose 1,6-bisphosphate; cofactor Mg2+, K+; concentration(K+) 0.335 M, concentration(Phosphoenolpyruvate) 0.015 M, S_half(Fructose 1,6-bisphosphate) 0.0116 ± 0.0012 M, concentration(ADP) 0.0082 M, concentration(Fructose 1,6-bisphosphate) 0 to 0.004 M, concentration(Mg2+) 0.095 M, Hill coefficient(Fructose 1,6-bisphosphate) 2 ± 0.3
  ADP + Phosphoenolpyruvate => Pyruvate + ATP; activated by Fructose 1,6-bisphosphate; cofactor Mg2+, K+; concentration(K+) 0.335 M, S_half(Fructose 1,6-bisphosphate) 9e-05 ± 1e-05 M, concentration(Mg2+) 0.095 M, concentration(Fructose 1,6-bisphosphate) 0 to 0.0004 M, concentration(ADP) 0.0082 M, Hill coefficient(Fructose 1,6-bisphosphate) 1, concentration(Phosphoenolpyruvate) 0 M
Saccharomyces cerevisiae: pyruvate kinase (EC 2.7.1.40), CDC19 (P00549). Source: Kinetic and allosteric consequences of mutations in the subunit and domain interfaces and the allosteric site of yeast pyruvate kinase (PMID 11747307).
  Phosphoenolpyruvate + ADP => Pyruvate + ATP; activated by Fructose 1,6-bisphosphate; cofactor Mg2+, K+; concentration(ADP) 0.0082 M, Hill coefficient(Fructose 1,6-bisphosphate) 1, S_half(Fructose 1,6-bisphosphate) 0.00012 ± 2e-05 M, concentration(Mg2+) 0.095 M, concentration(Phosphoenolpyruvate) 0.015 M, concentration(Fructose 1,6-bisphosphate) 0 to 0.0004 M, concentration(K+) 0.335 M
Saccharomyces cerevisiae: pyruvate kinase (EC 2.7.1.40), CDC19 (P00549). Source: The proton transfer step catalyzed by yeast pyruvate kinase (PMID 12562754).
  Phosphoenolpyruvate + ADP => Pyruvate + ATP; activated by Mn2+; concentration(ADP) 0.005 M, concentration(Mn2+) 0.004 M, concentration(Phosphoenolpyruvate) 0 to 0.005 M, Km(Phosphoenolpyruvate) 2.6e-05 ± 1e-06 M, kcat 35.3 ± 0.6 s^-1
  Phosphoenolpyruvate + ADP => Pyruvate + ATP; activated by D-Fructose 1,6-bisphosphate, Mn2+; concentration(D-Fructose 1,6-bisphosphate) 0.001 M, Km(Phosphoenolpyruvate) 1.6e-05 ± 2e-06 M, concentration(ADP) 0.005 M, concentration(Mn2+) 0.004 M, concentration(Phosphoenolpyruvate) 0 to 0.005 M, kcat 36 ± 0.8 s^-1
  ADP + Phosphoenolpyruvate => Pyruvate + ATP; activated by D-Fructose 1,6-bisphosphate, Mg2+; concentration(ADP) 0.005 M, concentration(Phosphoenolpyruvate) 0 to 0.005 M, Km(Phosphoenolpyruvate) 0.00066 ± 2.5e-05 M, kcat 20.9 ± 0.3 s^-1, concentration(D-Fructose 1,6-bisphosphate) 0.001 M, concentration(Mg2+) 0.015 M
  ADP + Phosphoenolpyruvate => Pyruvate + ATP; activated by Mn2+, D-Fructose 1,6-bisphosphate; concentration(ADP) 0.005 M, concentration(D-Fructose 1,6-bisphosphate) 0.001 M, Km(Mn2+) 0.00011 ± 7e-06 M, concentration(Phosphoenolpyruvate) 0.005 M, concentration(Mn2+) 0 to 0.004 M, kcat 36 ± 0.8 s^-1
  Phosphoenolpyruvate + ADP => ATP + Pyruvate; activated by Mn2+, D-Fructose 1,6-bisphosphate; concentration(ADP) 0.005 M, concentration(D-Fructose 1,6-bisphosphate) 0.001 M, kcat 4 ± 0.1 s^-1, concentration(Phosphoenolpyruvate) 0.005 M, Km(Mn2+) 0.000257 ± 1.2e-05 M, concentration(Mn2+) 0 to 0.004 M
  Phosphoenolpyruvate + ADP => ATP + Pyruvate; activated by Mg2+, D-Fructose 1,6-bisphosphate; concentration(Phosphoenolpyruvate) 0.005 M, concentration(Mg2+) 0 to 0.015 M, concentration(ADP) 0.005 M, Hill coefficient(Mg2+) 1.6 ± 0.1, S_half(Mg2+) 0.001743 ± 4.9e-05 M, concentration(D-Fructose 1,6-bisphosphate) 0.001 M, kcat 20.9 ± 0.3 s^-1
  ADP + Phosphoenolpyruvate => Pyruvate + ATP; activated by Mn2+, D-Fructose 1,6-bisphosphate; pKa 5.6 ± 0.3, concentration(Mn2+) 0.004 M, pKa 9.1 ± 0.2, pH 4.5 to 9.1, concentration(Phosphoenolpyruvate) 0 to 0.005 M, concentration(D-Fructose 1,6-bisphosphate) 0.001 M, concentration(ADP) 0.005 M, kcat 36 ± 0.8 s^-1, unknown 0.48 ± 0.18, pKa 6.1 ± 0.6
Saccharomyces cerevisiae: pyruvate kinase (EC 2.7.1.40), CDC19 (P00549). Source: A model of yeast glycolysis based on a consistent kinetic characterisation of all its enzymes (PMID 23831062).
  Phosphoenolpyruvate + ADP => ATP + Pyruvate; rate law Michaelis-Menten; recombinant; pH 6.5, 30 °C; concentration(ADP) 0.01 M, Km(Phosphoenolpyruvate) 0.000281 ± 3.4e-05 M, concentration(Phosphoenolpyruvate) 0 to 0.00333 M, kcat 20.1 ± 0.53 s^-1
  ADP + Phosphoenolpyruvate => ATP + Pyruvate; rate law Michaelis-Menten; recombinant; pH 6.5, 30 °C; concentration(ADP) 0 to 0.01 M, concentration(Phosphoenolpyruvate) 0.00333 M, Km(ADP) 0.000243 ± 3.2e-05 M
Saccharomyces cerevisiae: pyruvate kinase (EC 2.7.1.40), CDC19 (P00549). Source: Characterization of a glucose-repressed pyruvate kinase (Pyk2p) in Saccharomyces cerevisiae that is catalytically insensitive to fructose-1,6-bisphosphate (PMID 9139918).
  ADP + Phosphoenolpyruvate => ATP + Pyruvate; activated by Fructose 1,6-bisphosphate; pH 7, 30 °C; concentration(ADP) 0.002 M, concentration(Fructose 1,6-bisphosphate) 0.001 M, concentration(Phosphoenolpyruvate) 0 to 0.002 M, Km(Phosphoenolpyruvate) 0.0003 M, Vmax 7.883e-05 katal g^-1
  Phosphoenolpyruvate + ADP => Pyruvate + ATP; pH 7, 30 °C; concentration(ADP) 0.002 M, concentration(Phosphoenolpyruvate) 0 to 0.002 M, Vmax 9.5e-06 katal g^-1, Km(Phosphoenolpyruvate) 0.01 M
Saccharomyces cerevisiae: pyruvate kinase (EC 2.7.1.40), CDC19 (P00549). Source: Metal-ion-mediated allosteric triggering of yeast pyruvate kinase. 1. A multidimensional kinetic linked-function analysis (PMID 9184162).
  ADP + Phosphoenolpyruvate => Pyruvate + ATP; activated by Mn2+; cofactor K+; rate law Hill Cooperativity; pH 6.2, 23 °C; concentration(K+) 0.2 M, Hill coefficient(Phosphoenolpyruvate) 2.3 ± 0.1, concentration(ADP) 0.005 M, S_half(Phosphoenolpyruvate) 5.6e-05 ± 2e-06 M, Vmax 0.001083 ± 0.0001667 katal g^-1, concentration(Mn2+) 0.015 M, concentration(Phosphoenolpyruvate) 0 to 0.005 M, concentration(unknown compound) 0.0005 to 0.0007 mg/ml
  Phosphoenolpyruvate + ADP => ATP + Pyruvate; activated by Mn2+, Fructose 1,6-bisphosphate; cofactor K+; rate law Michaelis-Menten; pH 6.2, 23 °C; Vmax 0.001083 ± 0.0001667 katal g^-1, concentration(unknown compound) 0.0005 to 0.0007 mg/ml, concentration(K+) 0.2 M, concentration(ADP) 0.005 M, concentration(Phosphoenolpyruvate) 0 to 0.005 M, concentration(Fructose 1,6-bisphosphate) 0.001 M, Km(Phosphoenolpyruvate) 2.1e-05 ± 3e-06 M, concentration(Mn2+) 0.015 M
  Phosphoenolpyruvate + ADP => Pyruvate + ATP; activated by Mn2+; cofactor K+; rate law Hill Cooperativity; pH 6.2, 23 °C; concentration(Mn2+) 0 to 0.015 M, Vmax 0.001083 ± 0.0001667 katal g^-1, concentration(Phosphoenolpyruvate) 0.005 M, concentration(K+) 0.2 M, concentration(ADP) 0.005 M, concentration(unknown compound) 0.0005 to 0.0007 mg/ml, Hill coefficient(Mn2+) 2 ± 0.3, S_half(Mn2+) 1.5e-05 ± 1e-06 M
  ADP + Phosphoenolpyruvate => ATP + Pyruvate; activated by Mn2+, Fructose 1,6-bisphosphate; cofactor K+; rate law Michaelis-Menten; pH 6.2, 23 °C; concentration(Phosphoenolpyruvate) 0.005 M, Vmax 0.001083 ± 0.0001667 katal g^-1, concentration(Fructose 1,6-bisphosphate) 0.001 M, concentration(ADP) 0.005 M, concentration(K+) 0.2 M, concentration(unknown compound) 0.0005 to 0.0007 mg/ml, concentration(Mn2+) 0 to 0.015 M, Km(Mn2+) 8e-06 ± 5e-07 M
  ADP + Phosphoenolpyruvate => Pyruvate + ATP; activated by Fructose 1,6-bisphosphate, Mn2+; cofactor K+; rate law Hill Cooperativity; pH 6.2, 23 °C; concentration(K+) 0.2 M, Vmax 0.001083 ± 0.0001667 katal g^-1, concentration(ADP) 0.005 M, concentration(Phosphoenolpyruvate) 0.005 M, concentration(unknown compound) 0.0005 to 0.0007 mg/ml, Hill coefficient(Fructose 1,6-bisphosphate) 1.4 ± 0.4, concentration(Mn2+) 0.015 M, S_half(Fructose 1,6-bisphosphate) 7.8e-06 ± 1.8e-06 M, concentration(Fructose 1,6-bisphosphate) 0 to 0.001 M
  ADP + Phosphoenolpyruvate => ATP + Pyruvate; activated by Mn2+; cofactor K+; rate law Hill Cooperativity; pH 6.2, 23 °C; Hill coefficient(Phosphoenolpyruvate) 3.8 ± 0.02, concentration(K+) 0.2 M, S_half(Phosphoenolpyruvate) 0.0035 ± 7e-05 M, concentration(ADP) 0.013 M, concentration(unknown compound) 0.0005 to 0.0007 mg/ml, concentration(Phosphoenolpyruvate) 0 to 0.005 M, concentration(Mn2+) 1e-05 M
Saccharomyces cerevisiae: pyruvate kinase (EC 2.7.1.40), CDC19 (P00549), PYK2 (P52489). Source: Characterization of a glucose-repressed pyruvate kinase (Pyk2p) in Saccharomyces cerevisiae that is catalytically insensitive to fructose-1,6-bisphosphate (PMID 9139918).
  ADP + Phosphoenolpyruvate => ATP + Pyruvate; concentration(ADP) 0.002 M, concentration(Phosphoenolpyruvate) 0.002 M, Vmax 1.217e-05 katal g^-1